Pathway figure: Synthesis of the LLO analogs used in this study
Paper: Characterization of the single-subunit oligosaccharyltransferase STT3A from Trypanosoma brucei using synthetic peptides and lipid-linked oligosaccharide analogs. Ana S Ramírez, et al. Glycobiology. 2017 Jun;27(6):525-535. PMC5421464, F4

Caption: Synthesis of the LLO analogs used in this study. (A) Synthesis of Chitobiose phosphate precursor (5). (B) Synthesis of lipid phosphate precursors (16a–d). (C) Coupling reaction and deacetylation of monophosphates 16a–d and 5 to final pyrophosphates 1a–d. Synthetic pathway is shown for 1c, yields and precursor names for the synthesis of 1a, 1b and 1d are shown in parentheses. This figure is available in black and white in print and in color at Glycobiology online.
